Organism: Kosmotoga olearia (strain ATCC BAA-1733 / DSM 21960 / TBF 19.5.1)

Sub-pathway: D-glyceraldehyde 3-phosphate and beta-D-fructose 6-phosphate from D-ribose 5-phosphate and D-xylulose 5-phosphate (non-oxidative stage)
Step 2 of 3: Transaldolase, gene tal (Kole_1872), UniProt C5CGH2, EC 2.2.1.2
  D-sedoheptulose 7-phosphate + D-glyceraldehyde 3-phosphate = D-erythrose 4-phosphate + beta-D-fructose 6-phosphate [RHEA:17053]
  Location: Cytoplasm
  Function: Transaldolase involved in the non-oxidative phase in the pentose phosphate pathway. Catalyzes the reversible conversion of sedoheptulose-7-phosphate and D-glyceraldehyde 3-phosphate into erythrose-4-phosphate and beta-D-fructose 6-phosphate. Transaldolase is important for the balance of metabolites in the pentose-phosphate pathway.
  Evidence for the pathway: by sequence model

Pathway: pentose phosphate pathway (carbohydrate degradation) in Kosmotoga olearia (strain ATCC BAA-1733 / DSM 21960 / TBF 19.5.1).
